Target: ISM1
Organism: Homo sapiens
Identifier: B1AKI9
Protein name: Isthmin-1

Regulation collected from pathway and interaction resources:
FOXP3 (Forkhead box protein P3) regulates transcription of ISM1 [HTRIdb; PMID 20554955]

Intercellular roles and location: extracellular, ligand, secreted